MNXR170990: reaction in the MetaNetX namespace

Reaction: dIMP + H2O = hypoxanthine + 2-deoxy-D-ribose 5-phosphate
Mass and charge balanced.
Compounds:
- dIMP (MNXM1922; chebi:61194), C10H11N4O7P, charge -2, SMILES O=C1NC=NC2=C1N=CN2[C@H]1C[C@H](O)[C@@H](COP(=O)([O-])[O-])O1
- H2O (WATER; mnx:WATER), H2O, charge 0, SMILES [H]O[H]
- hypoxanthine (MNXM732487; chebi:17368), C5H4N4O, charge 0, SMILES O=C1NC=NC2=C1NC=N2
- 2-deoxy-D-ribose 5-phosphate (MNXM732594; chebi:62877), C5H9O7P, charge -2, SMILES O=P([O-])([O-])OC[C@H]1OC(O)C[C@@H]1O

The same reaction in each source database:
- Rhea 57828: dIMP + H2O = 2-deoxy-D-ribose 5-phosphate + hypoxanthine
